L-arginine,2-oxoglutarate:oxygen oxidoreductase (5-hydroxylating)
KEGG reaction R10081

## Equation
2-Oxoglutarate + L-Arginine + Oxygen <=> Succinate + CO2 + 5-Hydroxy-L-arginine

## Compounds
- Oxygen (C00007, O2)
- CO2 (C00011, CO2)
- 2-Oxoglutarate (C00026, C5H6O5)
- Succinate (C00042, C4H6O4)
- L-Arginine (C00062, C6H14N4O2)
- 5-Hydroxy-L-arginine (C20330, C6H14N4O3)

## Substrate-product pairs
- L-Arginine / 5-Hydroxy-L-arginine (RC03047)

## Enzymes
- 2-oxoglutarate/L-arginine monooxygenase/decarboxylase (succinate-forming) (EC 1.14.20.7)

## Comment
- the first step of two-step reaction (see R09785, R10081+R10082)

## Cross-references
- RHEA: 31534
